EC 2.4.1.241: digalactosyldiacylglycerol synthase (BRENDA)
Reaction: UDP-alpha-D-galactose + 1,2-diacyl-3-O-(beta-D-galactosyl)-sn-glycerol = UDP + 1,2-diacyl-3-O-[alpha-D-galactosyl-(1->6)-beta-D-galactosyl]-sn-glycerol
Class: Transferases > Glycosyltransferases > Hexosyltransferases
Synonyms: 7942dgdA, DGD synthase, DGD1, DGD2, dgdA, DGDG synthase, DGDG synthase (ambiguous), digalactosyldiacylglycerol synthase 1, digalactosyldiacylglycerol synthase 1, chloroplast, digalactosyldiacylglycerol synthase type 1, digalactosyldiacylglycerol synthase type 2, UDP-galactose-dependent DGDG synthase, UDP-galactose-dependent digalactosyldiacylglycerol synthase, UDP-galactose:MGDG galactosyltransferase
KEGG pathways: Glycerolipid metabolism; Sphingolipid metabolism
MetaCyc pathways: gala-series glycosphingolipids biosynthesis; galactolipid biosynthesis I; galactolipid biosynthesis II

Protein:
- Arabidopsis sp., Arabidopsis thaliana, Physcomitrium patens, Synechocystis sp. PCC 6803, Synechococcus elongatus, Synechococcus elongatus PCC 7942 [Froehlich 2001, Kelly 2002, Benning 2005, Kelly 2003, Hไrtel 2000, Hofmann 2005, Awai 2007, Maida 2016]
- A0A072U4F9; Medicago truncatula [Si 2019]
- A4UNX4, Q07A01 (A4UNX4: digalactosyldiacylglycerol synthase type 2 fragment; cultivars EPACE-1 and 1183; Q07A01: digalactosyldiacylglycerol synthase 1; cultivars EPACE-1 and 1183); Vigna unguiculata [Torres-Franklin 2007]
- dgd (Q84XL8); Xerophyta humilis [Ingle 2008]
- DGD1 (Q9S7D1); Arabidopsis thaliana [Lin 2016, Fujii 2018, Kelly 2016]
- DGD2 (Q8W1S1); Arabidopsis thaliana [Fu 2020]

Natural substrates and products:
- DGD2 mRNA expression in leaves is very low but is strongly induced during growth under phosphate-limiting conditions; Arabidopsis sp. [Kelly 2002]
- a null-mutant of Arabidopsis, which lacks the DGDG synthase (DGD1) resulting in a 90% reduction in the amount of DGDG under normal growth conditions, accumulates digalactosyldiacylglycerol after phosphate deprivation up to 60% of the amount present in the wild-type. Extraplastidic biosynthesis of digalactosyldiacylglycerol induced by phosphate deprivation is a biochemical mechanism for plants to conserve phosphate; Arabidopsis thaliana [Hไrtel 2000]
- disruption of the two digalactosyldiacylglycerol synthase genes DGD1 and DGD2 in Arabidopsis reveals the existence of an additional enzyme of galactolipid synthesis; Arabidopsis sp. [Kelly 2003]
- UDP-alpha-D-galactose + 1,2-diacyl-3-O-(beta-D-galactosyl)-sn-glycerol -> UDP + 1,2-diacyl-3-O-[alpha-D-galactosyl-(1->6)-beta-D-galactosyl]-sn-glycerol; Arabidopsis thaliana [Fu 2020]
- UDP-galactose + monogalactosyldiacylglycerol -> UDP + digalactosyldiacylglycerol; Xerophyta humilis [Ingle 2008]
- UDP-galactose + monogalactosyldiacylglycerol -> UDP + digalactosyldiacylglycerol (DGD1 seems to act preferentially on monogalactosyldiacylglycerol molecular species with 18-carbon fatty acids in the two positions of monogalactosyldiacylglycerol in vivo); Arabidopsis sp. [Benning 2005]
- UDP-galactose + monogalactosyldiacylglycerol -> UDP + digalactosyldiacylglycerol (DGD2 seems to act preferentially on monogalactosyldiacylglycerol molecular species with 16-carbon fatty acids in the sn-1 position and on 18-carbon fatty acid in the sn-2 position in vivo); Arabidopsis sp. [Benning 2005]

Substrates and products:
- UDP-galactose + digalactosyldiacylglycerol -> UDP + trigalactosyldiacylglycerol; Arabidopsis sp. [Kelly 2002]
- UDP-galactose + monogalactosyldiacylglycerol -> UDP + digalactosyldiacylglycerol; Arabidopsis sp., Vigna unguiculata, Synechocystis sp. PCC 6803 [Kelly 2002, Benning 2005, Torres-Franklin 2007, Awai 2007]

Metals and ions:
- does not require Mg2+; Arabidopsis thaliana [Fu 2020]
- Mg2+ (required); Arabidopsis sp. [Kelly 2002]

Activators (+):
- Lipid (activity is stimulated by the presence of negatively charged lipids, which highlight the importance of the membrane environment in modulating the activity of the enzyme); Arabidopsis thaliana [Fu 2020]

Function:
- malfunction (MtDGD1-RNA interference transgenic plants exhibit significant decreases in nodule number, symbiotic nitrogen fixation activity, and digalactosyldiacylglycerol abundance in the nodules, as well as abnormal nodule and symbiosome development); Medicago truncatula [Si 2019]
- malfunction (in etiolated dgd1 (knockout mutant) seedlings, digalactosyldiacylglycerol content decreases to 20% of the wild-type level, the lattice structure of prolamellar bodies is disordered, and the development of prothylakoids is impaired. Membrane-associated processes of protochlorophyllide biosynthesis, formation of the protochlorophyllide-NADPH:protochlorophyllide oxidoreductase-NADPH complex, and dissociation of the complex after the photoconversion of protochlorophyllide to chlorophyllide were impaired in dgd1, although the photoconversion reaction by NADPH:protochlorophyllide oxidoreductase is not affected by the DGDG deficiency. Total carotenoid content also decreases in etiolated dgd1 seedlings, but the carotenoid composition is unchanged); Arabidopsis thaliana [Fujii 2018]
- physiological function (Dgd1 mutants have a greater than 90% reduction in digalactosyldiacylglycerol content, reduced photosynthesis, and altered chloroplast morphology. Mutant plants show an extremely short inflorescence stem. Phloem cap cells are lignified and jasmonic acid-responsive genes are highly upregulated under normal growth conditions. The coronative insensitive1 Dgd1 and allene oxide synthase Dgd1 double mutants no longer exhibit the short inflorescence stem and lignification phenotypes but still have the same lipid profile and reduced photosynthesis as Dgd1 single mutants. Dgd1 mutants display increased levels of jasmonic acid, jasmonic acid-isoleucine, 12-oxo-phytodienoic acid, and arabidopsides. Jasmonic acid biosynthesis in Dgd1 mutants is initially activated through the increased expression of genes encoding 13-lipoxygenases and phospholipase A-Ig3 (At1g51440), and is sustained by further increases in 13-lipoxygenase and allene oxide cyclase mRNA and protein levels); Arabidopsis thaliana [Lin 2016]
- physiological function (gene 7942dgdA encodiung digalactosyldiacylglycerol synthase is essential. 7942dgdA can be knocked out only when genes for cyanobacterial or plant digalactosyldiacylglycerol synthases are expressed. Lack of digalactosyldiacylglycerol cannot be compensated by the other membrane lipids in Synechococcus elongatus PCC 7942 or by glucosylgalactosyldiacylglycerol synthesized by the beta-GlcT gene of Chloroflexus aurantiacus. Digalactosyldiacylglycerol has an indispensable role and the second galactose molecule is the key); Synechococcus elongatus [Maida 2016]
- physiological function (the N-terminal sequence of DGD1 is required for galactolipid transfer between the outer and the inner envelope of chloroplast); Arabidopsis thaliana [Kelly 2016]
- physiological function (the enzyme is involved in the formation of the internal membrane structures in etioplasts as well as in membrane-associated processes of pigment biosynthesis and pigment-protein complex organization); Arabidopsis thaliana [Fujii 2018]
- physiological function (the enzyme plays an essential role in nodule development and nitrogen fixation. It contributes to effective nodule organogenesis and nitrogen fixation by affecting the synthesis and content of digalactosyldiacylglycerol during symbiosis); Medicago truncatula [Si 2019]

Expression:
- no DGD1protein is detected in plants rehydrated in the dark; Xerophyta humilis [Ingle 2008]
- up-regulated (DGD1 is up-regulated during desiccation, with transcript levels detectable only at relative water content below 30%); Xerophyta humilis [Ingle 2008]
- up-regulated (gene expression is significantly upregulated by phosphate starvation); Arabidopsis thaliana [Fu 2020]
- up-regulated (highly expressed in the infection zone of young nodules as well as in the whole mature nodules); Medicago truncatula [Si 2019]
- up-regulated (in response to phosphorus starvation, the MtDGD1 expression level is substantially upregulated); Medicago truncatula [Si 2019]

Localisation:
- chloroplast; Arabidopsis thaliana [Lin 2016]
- chloroplast (DGD1 associated with the outside of the outer envelope of chloroplasts. Does not require ATP for insertion and is not processed); Arabidopsis sp. [Benning 2005]
- chloroplast (DGD2 associated with the outside of the outer envelope of chloroplasts. DGD2 is processed and requires ATP for insertion); Arabidopsis sp. [Benning 2005]
- chloroplast (DGD2 is localized to the outer side of chloroplast envelope membranes); Arabidopsis sp. [Kelly 2003]
- chloroplast (membrane, outer membrane protein. Insertion of digalactosyldiacylglycerol synthase 1 into the membrane is reduced by either nucleotide depletion or proteolysis of the chloroplasts DGD1 integration); Physcomitrium patens [Hofmann 2005]
- chloroplast (outer chloroplast envelope membrane); Arabidopsis thaliana [Kelly 2016]
- chloroplast (outer membrane); Arabidopsis thaliana [Fu 2020]
- chloroplast (the enzyme is targeted to the chloroplast outer envelope in an ATP-independent manner); Arabidopsis sp. [Froehlich 2001]
- membrane (DGD2 is localized to the outer side of chloroplast envelope membranes); Arabidopsis sp. [Kelly 2003]
- membrane (integral membrane protein of the outer envelope of the chloroplast); Arabidopsis sp. [Froehlich 2001]
- membrane (located on the symbiosome membranes in the infected cells); Medicago truncatula [Si 2019]
- membrane (outer chloroplast envelope membrane); Arabidopsis thaliana [Kelly 2016]

Source tissue:
- leaf; Vigna unguiculata [Torres-Franklin 2007]
- leaf (DGD2 mRNA expression in leaves is very low but is strongly induced during growth under phosphate-limiting conditions); Arabidopsis sp. [Kelly 2002]
- root nodule; Medicago truncatula [Si 2019]

Post-translational modification:
- proteolytic modification (the active form of the enzyme does not require the 73 C-terminal amino acid residues. They may be cleaved off in vivo after import into the chloroplast); Arabidopsis thaliana [Fu 2020]

Variants:
- DELTA401-473 (removal of around 70 C-terminal residues is necessary to produce a homogeneous monomeric protein sample with high purity, which was highly active. The active form of the enzyme does not require the 73 C-terminal amino acid residues); Arabidopsis thaliana [Fu 2020]

pH optimum:
- 6-7.5; Arabidopsis sp. [Kelly 2002]

pH range:
- 5.5-8.5 (pH 5.5: about 25% of maximal activity, pH 8.5: about 45% of maximal activity); Arabidopsis sp. [Kelly 2002]

Cloning:
- co-expressed with a cucumber monogalactosyldiacylglycerol synthase in Escherichia coli; Synechocystis sp. PCC 6803 [Awai 2007]
- expression in Escherichia coli; Arabidopsis sp., Arabidopsis thaliana [Kelly 2003, Fu 2020, Kelly 2016]
- expression of DGD2 in Escherichia coli; Arabidopsis sp. [Kelly 2002]

Purification:
- removal of around 70 C-terminal residues is necessary to produce a homogeneous monomeric protein sample with high purity, which was highly active; Arabidopsis thaliana [Fu 2020]

Names used:
- 7942dgdA; Synechococcus elongatus [Maida 2016]
- DGD synthase; Arabidopsis sp. [Kelly 2002]
- DGD1; Arabidopsis sp., Arabidopsis thaliana, Physcomitrium patens, Xerophyta humilis [Froehlich 2001, Benning 2005, Kelly 2003, Hไrtel 2000, Hofmann 2005, Ingle 2008, Lin 2016, Fujii 2018, Kelly 2016]
- DGD2; Arabidopsis sp., Arabidopsis thaliana [Froehlich 2001, Kelly 2002, Benning 2005, Kelly 2003, Fu 2020]
- dgdA; Synechococcus elongatus [Maida 2016]
- DGDG synthase; Arabidopsis sp., Arabidopsis thaliana, Vigna unguiculata, Synechocystis sp. PCC 6803, Synechococcus elongatus [Froehlich 2001, Hไrtel 2000, Torres-Franklin 2007, Awai 2007, Maida 2016, Fujii 2018]
- DGDG synthase (ambiguous); Arabidopsis sp. [Froehlich 2001]
- digalactosyldiacylglycerol synthase 1; Physcomitrium patens, Xerophyta humilis [Hofmann 2005, Ingle 2008]
- digalactosyldiacylglycerol synthase 1, chloroplast; Physcomitrium patens [Hofmann 2005]
- digalactosyldiacylglycerol synthase 2; Arabidopsis thaliana [Fu 2020]
- digalactosyldiacylglycerol synthase type 1; Vigna unguiculata [Torres-Franklin 2007]
- digalactosyldiacylglycerol synthase type 2; Vigna unguiculata [Torres-Franklin 2007]
- MtDGD1; Medicago truncatula [Si 2019]
- UDP-galactose-dependent DGDG synthase; Arabidopsis sp. [Froehlich 2001]
- UDP-galactose-dependent digalactosyldiacylglycerol synthase; Arabidopsis sp. [Froehlich 2001, Kelly 2002]
- UDP-galactose:MGDG galactosyltransferase; Arabidopsis sp., Vigna unguiculata [Froehlich 2001, Torres-Franklin 2007]

References:
[Froehlich 2001] Froehlich, J.E.; Benning, C.; D๖rmann, P. The digalactosyldiacylglycerol (DGDG) synthase DGD1 is inserted into the outer envelope membrane of chloroplasts in a manner independent of the general import pathway and does not depend on direct interaction with monogalactosyldiacylglycerol synthase for DGDG biosynthesis (2001), J. Biol. Chem., 276, 31806-31812.
[Kelly 2002] Kelly, A.A.; D๖rmann, P. DGD2, an Arabidopsis gene encoding a UDP-galactose-dependent digalactosyldiacylglycerol synthase is expressed during growth under phosphate-limiting conditions (2002), J. Biol. Chem., 277, 1166-1173.
[Benning 2005] Benning, C.; Ohta, H. Three enzyme systems for galactoglycerolipid biosynthesis are coordinately regulated in plants (2005), J. Biol. Chem., 280, 2397-2400.
[Kelly 2003] Kelly, A.A.; Froehlich, J.E.; Dormann, P. Disruption of the two digalactosyldiacylglycerol synthase genes DGD1 and DGD2 in Arabidopsis reveals the existence of an additional enzyme of galactolipid synthesis (2003), Plant Cell, 15, 2694-2706.
[Hไrtel 2000] Hไrtel, H.; Dormann, P.; Benning, C. DGD1-independent biosynthesis of extraplastidic galactolipids after phosphate deprivation in Arabidopsis (2000), Proc. Natl. Acad. Sci. USA, 97, 10649-10654.
[Hofmann 2005] Hofmann, N.R.; Theg, S.M. Protein- and energy-mediated targeting of chloroplast outer envelope membrane proteins (2005), Plant J., 44, 917-927.
[Torres-Franklin 2007] Torres-Franklin, M.L.; Gigon, A.; de Melo, D.F.; Zuily-Fodil, Y.; Pham-Thi, A.T. Drought stress and rehydration affect the balance between MGDG and DGDG synthesis in cowpea leaves (2007), Physiol. Plant., 131, 201-210.
[Awai 2007] Awai, K.; Watanabe, H.; Benning, C.; Nishida, I. Digalactosyldiacylglycerol is required for better photosynthetic growth of Synechocystis sp. PCC6803 under phosphate limitation (2007), Plant Cell Physiol., 48, 1517-1523.
[Ingle 2008] Ingle, R.A.; Collett, H.; Cooper, K.; Takahashi, Y.; Farrant, J.M.; Illing, N. Chloroplast biogenesis during rehydration of the resurrection plant Xerophyta humilis: parallels to the etioplast-chloroplast transition (2008), Plant Cell Environ., 31, 1813-1824.
[Maida 2016] Maida, E.; Awai, K. Digalactosyldiacylglycerol is essential in Synechococcus elongatus PCC 7942, but its function does not depend on its biosynthetic pathway (2016), Biochim. Biophys. Acta, 1861, 1309-1314.
[Lin 2016] Lin, Y.T.; Chen, L.J.; Herrfurth, C.; Feussner, I.; Li, H.M. Reduced bosynthesis of digalactosyldiacylglycerol, a major chloroplast membrane lipid, leads to oxylipin overproduction and phloem cap lignification in Arabidopsis (2016), Plant Cell, 28, 219-232.
[Fu 2020] Fu, B.; Brown, C.; Maeler, L. Expression and purification of DGD2, a chloroplast outer membrane-associated glycosyltransferase for galactolipid synthesis (2020), Biochemistry, 59, 999-1009 .
[Si 2019] Si, Z.; Yang, Q.; Liang, R.; Chen, L.; Chen, D.; Li, Y. Digalactosyldiacylglycerol synthase gene MtDGD1 plays an essential role in nodule development and nitrogen fixation (2019), Mol. Plant Microbe Interact., 32, 1196-1209 .
[Fujii 2018] Fujii, S.; Kobayashi, K.; Nagata, N.; Masuda, T.; Wada, H. Digalactosyldiacylglycerol is essential for organization of the membrane structure in etioplasts (2018), Plant Physiol., 177, 1487-1497 .
[Kelly 2016] Kelly, A.A.; Kalisch, B.; Hoelzl, G.; Schulze, S.; Thiele, J.; Melzer, M.; Roston, R.L.; Benning, C.; Doermann, P. Synthesis and transfer of galactolipids in the chloroplast envelope membranes of Arabidopsis thaliana (2016), Proc. Natl. Acad. Sci. USA, 113, 10714-10719 .